Alpha-ribazole biosynthesis in Dechloromonas aromatica (strain RCB)

Class: Nucleoside biosynthesis

Sub-pathway: alpha-ribazole from 5,6-dimethylbenzimidazole
Step 1 of 2: Nicotinate-nucleotide--dimethylbenzimidazole phosphoribosyltransferase, gene cobT (Daro_0148), UniProt Q47JS4, EC 2.4.2.21
  5,6-dimethylbenzimidazole + nicotinate beta-D-ribonucleotide = alpha-ribazole 5'-phosphate + nicotinate + H(+) [RHEA:11196]
  Function: Catalyzes the synthesis of alpha-ribazole-5'-phosphate from nicotinate mononucleotide (NAMN) and 5,6-dimethylbenzimidazole (DMB).
  Evidence for the pathway: by sequence model
